Alkyldihydroxyacetonephosphate synthase, peroxisomal (gene AGPS, UniProt O00116, HMDBP01542, locus 2q31.2); also called Aging-associated gene 5 protein, Alkyl-DHAP synthase, Alkylglycerone-phosphate synthase

Organism: Homo sapiens
EC: 2.5.1.26
Location: Peroxisome membrane
General function: Involved in catalytic activity
Specific function: 1-acyl-glycerone 3-phosphate + a long-chain alcohol = an alkyl-glycerone 3-phosphate + a long-chain acid anion
Domains: FAD-oxidase_C (PF02913), FAD_binding_4 (PF01565)

Pathways:
Plasmalogen Synthesis (SMP00479)

Associated metabolites:
FAD; Decyl alcohol; 1-Undecanol; Dodecanol; Tetradecanol; 1-Hexadecanol; Octadecanol; Arachidyl alcohol; DHAP(18:0); DHAP(O-18:0)

Gene Ontology:
Function: oxidoreductase activity; fad or fadh2 binding; binding; catalytic activity; nucleoside binding; adenyl nucleotide binding; purine nucleoside binding

References:
PMID 14702039, PMID 15489334, PMID 19608861, PMID 9187299, PMID 9553082, PMID 11152660